Pathway figure: Metals and cholesterol implicated in AB processing and neurotoxicity
Paper: Metals and cholesterol: two sides of the same coin in Alzheimer’s disease pathology. Bruce X. Wong, et al. Front Aging Neurosci. 2014;6:91. PMC4030154, F2
Automatic matches of the figure's words to Homo sapiens gene names (unchecked): ABCA1, APOE, IDE, AN, LDLR

Caption: Metals and cholesterol implicated in Aβ processing and neurotoxicity. (A) Upon cleavage from APP, both metal and cholesterol bind to Aβ monomers promoting oligomerization of the peptide into multiple types of Aβ aggregates. These aggregates are either present within the extracellular space or bound to the surface of the plasma membrane (red arrows). Select Aβ aggregates are neurotoxic through multiple mechanisms such as their ability to generate reactive oxygen species (ROS) and may have implications in AD associated neuropathology. The ability of copper, iron, and cholesterol to promote redox cycling are acutely involved in the cytotoxicity caused by aggregated Aβ. (B) As with APP processing enzymes (Figure ), proteases that degrade Aβ, such as neprilysin (NEP) and insulin degrading enzyme (IDE) are dependent on metals for their catalytic activity. These proteases are also lipid raft associated and modulated by cholesterol levels in these domains. (C) Lipidated ApoE, produced mainly by astrocytes and microglia, binds soluble Aβ and facilitates its degradation through receptor-mediated endocytosis within neurons and microglial or clearance from the brain through the blood–brain barrier (BBB; blue arrows). Lipidated ApoE regulation is modulated by nuclear transcription factors LXRs. LXR heterodimerizes with RXR to transcriptionally regulate ABCA1 and ApoE. ABCA1 exports cellular cholesterol and phospholipids that in turn lipidate ApoE to form HDL-like particles (green arrows). These HDL-like particles are required for the clearance of Aβ. Intriguingly, the LXR agonist, oxysterols is elevated in the AD brain and may result from cholesterol oxidation by metals and 24S-hydroxylase. Evidence implies that the involvement of metal and cholesterol in the Aβ processing pathway is not just deleterious (as in A) but may also have importance in degradation and clearance of this potentially harmful peptide (B,C).
